NFIA (nuclear factor I A)
Homo sapiens, CollecTRI

Content: signed transcription factor to target gene interactions collected from curated and text-mined resources

Activated targets (17):
- ROBO1 (roundabout guidance receptor 1): SIGNOR; PMID 31838646
- CEBPD (CCAAT enhancer binding protein delta): GEREDB; PMID 9325160
- GSTP1 (glutathione S-transferase pi 1): GEREDB; PMID 9325160
- NFIX (nuclear factor I X): SIGNOR; PMID 29106906
- CCL2 (C-C motif chemokine ligand 2): CytReg; PMID 16206198
- SLIT1 (slit guidance ligand 1): SIGNOR; PMID 31838646
- MYOG (myogenin): SIGNOR; PMID 32991581
- RBFOX3 (RNA binding fox-1 homolog 3): SIGNOR; PMID 31838646
- EPHA8 (EPH receptor A8): SIGNOR; PMID 31838646
- NEUROD4 (neuronal differentiation 4): SIGNOR; PMID 31838646
- MYOD1 (myogenic differentiation 1): SIGNOR; PMID 32991581
- GFAP (glial fibrillary acidic protein): ExTRI, GEREDB; PMID 12514217, 21690374
- EPHA4 (EPH receptor A4): SIGNOR; PMID 31838646
- EPHA5 (EPH receptor A5): SIGNOR; PMID 31838646
- NEUROD1 (neuronal differentiation 1): SIGNOR; PMID 31838646
- PCK2 (phosphoenolpyruvate carboxykinase 2, mitochondrial): GEREDB, TRRUST; PMID 10085123
- TNFRSF14 (TNF receptor superfamily member 14): GOA; PMID 17010934

Repressed targets (9):
- ID3 (inhibitor of DNA binding 3): SIGNOR; PMID 31838646
- ANOS1 (anosmin 1): SIGNOR; PMID 31838646
- ETV5 (ETS variant transcription factor 5): SIGNOR; PMID 31838646
- HGF (hepatocyte growth factor): NTNU curated, TFactS; PMID 10851080
- CDKN1A (cyclin dependent kinase inhibitor 1A): DoRothEA-A, TRRUST; PMID 17130157
- FOXO6 (forkhead box O6): SIGNOR; PMID 31838646
- WNT5A (Wnt family member 5A): SIGNOR; PMID 31838646
- GAS6 (growth arrest specific 6): SIGNOR; PMID 31838646
- HES1 (hes family bHLH transcription factor 1): ExTRI, Pavlidis2021; PMID 20610746

Targets with no sign in the literature, counted as activated by default (36):
- ALDOA (aldolase, fructose-bisphosphate A): DoRothEA-A; PMID 12760745, 9571041
- BACE1 (beta-secretase 1): ExTRI; PMID 17303576
- C4BPB (complement component 4 binding protein beta): ExTRI; PMID 8598458
- CCND2 (cyclin D2): ExTRI; PMID 17392284
- CSF1 (colony stimulating factor 1): ExTRI; PMID 11509180, 8981362
- CSF3R (colony stimulating factor 3 receptor): ExTRI; PMID 19542302
- CYP1A1 (cytochrome P450 family 1 subfamily A member 1): ExTRI; PMID 11093759, 11239493
- CYP1A2 (cytochrome P450 family 1 subfamily A member 2): TFactS
- CYP2A6 (cytochrome P450 family 2 subfamily A member 6): ExTRI; PMID 11741324, 15123731
- DBI (diazepam binding inhibitor, acyl-CoA binding protein): ExTRI; PMID 8964505
- GABRA6 (gamma-aminobutyric acid type A receptor subunit alpha6): GEREDB; PMID 15466411
- HBG1 (hemoglobin subunit gamma 1): ExTRI; PMID 7488055
- hsa-miR-223-3p: ExTRI; PMID 16325577
- HSPA4 (heat shock protein family A (Hsp70) member 4): ExTRI; PMID 24669866, 3561411
- HSPA5 (heat shock protein family A (Hsp70) member 5): ExTRI; PMID 1656235
- KLK1 (kallikrein 1): ExTRI, NTNU curated; PMID 8526898
- L1CAM (L1 cell adhesion molecule): ExTRI; PMID 20003413
- LARGE1 (LARGE xylosyl- and glucuronyltransferase 1): ExTRI; PMID 19351418
- LCN2 (lipocalin 2): ExTRI; PMID 9339356
- MT2A (metallothionein 2A): GEREDB; PMID 9325160
- NFIA (nuclear factor I A): ExTRI; PMID 23946414
- NME1 (NME/NM23 nucleoside diphosphate kinase 1): ExTRI, NTNU curated; PMID 8854401
- NR1H3 (nuclear receptor subfamily 1 group H member 3): ExTRI; PMID 11741331
- OAT (ornithine aminotransferase): ExTRI; PMID 7523372
- PCK1 (phosphoenolpyruvate carboxykinase 1): ExTRI; PMID 9593667
- PROC (protein C, inactivator of coagulation factors Va and VIIIa): ExTRI; PMID 8945631
- RBP1 (retinol binding protein 1): TFactS
- RGN (regucalcin): ExTRI; PMID 16964421
- RYK (receptor like tyrosine kinase): ExTRI; PMID 17674363
- SLC25A5 (solute carrier family 25 member 5): TFactS
- SLC2A4 (solute carrier family 2 member 4): TFactS
- SMUG1 (single-strand-selective monofunctional uracil-DNA glycosylase 1): ExTRI; PMID 14642566
- TNF (tumor necrosis factor): ExTRI; PMID 8939900
- TP53 (tumor protein p53): DoRothEA-A, NTNU curated, TFactS; PMID 10505791, 10634504, 12145335, 8816507
- TPO (thyroid peroxidase): TFactS
- UGT1A1 (UDP glucuronosyltransferase family 1 member A1): ExTRI; PMID 9773976
